Pathway figure: Resource competition in cell-free (A) Competition for resources between two genes expressed in cell-free
Paper: Models for Cell-Free Synthetic Biology: Make Prototyping Easier, Better, and Faster. Mathilde Koch, et al. Front Bioeng Biotechnol. 2018;6:182. PMC6281764, F2

Caption: Resource competition in cell-free (A) Competition for resources between two genes expressed in cell-free. The transcription and translation machineries amounts are fixed (B) Production of energy and amino acids via the core metabolic network describing glycolysis, pentose phosphate pathway, the TCA cycle and the Entner-Doudoroff pathway.
